SPHK2 (Homo sapiens): relations recorded in PhosphoSitePlus

SPHK2 has its phosphorylation controlled by MAPK1 [PMID 17311928, 18691976, 21983960, 22424773, 22617229, 23186163 and 6 more]; MAPK3 [PMID 17311928, 18691976, 21983960, 22424773, 22617229, 23186163 and 6 more]; PRKD1 [PMID 17635916].
SPHK2 has its state changed by PRKD1 [PMID 17635916].